Reaction: H(+) + 5beta-pregnan-3,20-dione + NADPH = NADP(+) + 20alpha-hydroxy-5beta-pregnan-3-one
Mass and charge balanced.
Compounds:
- H(+) (MNXM1; mnx:PROTON), H, charge 1, SMILES [H+]
- 5beta-pregnan-3,20-dione (MNXM729569; chebi:30154), C21H32O2, charge 0, SMILES CC(=O)[C@H]1CC[C@H]2[C@@H]3CC[C@@H]4CC(=O)CC[C@]4(C)[C@H]3CC[C@]12C
- NADPH (MNXM738702; chebi:57783), C21H26N7O17P3, charge -4, SMILES NC(=O)C1=CN([C@@H]2O[C@H](COP(=O)([O-])OP(=O)([O-])OC[C@H]3O[C@@H](N4C=NC5=C4N=CN=C5N)[C@H](OP(=O)([O-])[O-])[C@@H]3O)[C@@H](O)[C@H]2O)C=CC1
- NADP(+) (MNXM5; chebi:58349), C21H25N7O17P3, charge -3, SMILES NC(=O)C1=CC=C[N+]([C@@H]2O[C@H](COP(=O)([O-])OP(=O)([O-])OC[C@H]3O[C@@H](N4C=NC5=C4N=CN=C5N)[C@H](OP(=O)([O-])[O-])[C@@H]3O)[C@@H](O)[C@H]2O)=C1
- 20alpha-hydroxy-5beta-pregnan-3-one (MNXM728915; chebi:78666), C21H34O2, charge 0, SMILES C[C@H](O)[C@H]1CC[C@H]2[C@@H]3CC[C@@H]4CC(=O)CC[C@]4(C)[C@H]3CC[C@]12C

The same reaction in each source database:
- Rhea: 20alpha-hydroxy-5beta-pregnan-3-one + NADP(+) = 5beta-pregnan-3,20-dione + NADPH + H(+)
- SABIO-RK: H+ + NADPH + 5beta-Pregnane-3,20-dione = NADP+ + 20alpha-Hydroxy-5beta-pregnan-3-one

Names: 20alpha-hydroxysteroid dehydrogenase; 17beta-estradiol 17-dehydrogenase
EC numbers: 1.1.1.149 (20alpha-hydroxysteroid dehydrogenase); 1.1.1.62 (17beta-estradiol 17-dehydrogenase)
Source identifiers: Rhea 42168, SABIO-RK 10681
MetaNetX MNXR127880
